cyclins and cell cycle regulation

Organism: Homo sapiens
Source: BioCarta (as imported by the Pathway Interaction Database) cellcyclepathway

Steps (the source gives no order; links and order are inferred where one step's product is used by another):

Reaction 1: Complex assembly
Reaction: CDK1 + CYCLIN A (CCNA1) -> CDC2/cyclin A
Activators (+): the process M phase
Where:
  CDC2/cyclin A = complex of CDK1, CYCLIN A (CCNA1)
Followed by: step 2

Reaction 2
Reaction: CDC2/cyclin A -> CDC2/cyclin A {active}
Catalysed by: CDC25A
Activators (+): the process G2 phase of mitotic cell cycle
Where:
  CDC2/cyclin A {active} = complex of CDK1, CYCLIN A (CCNA1)
Followed by: step 3

Reaction 3: Complex assembly
Reaction: RB/E2F-1 -> E2F-1 (E2F1) + RB (RB1) {active}
Catalysed by: CDC2/cyclin A {active}
Activators (+): the process G2 phase of mitotic cell cycle
Where:
  RB/E2F-1 = complex of RB (RB1), E2F-1 (E2F1)

Reaction 4
Reaction: CYCLIN A/CDK2 -> CYCLIN A/CDK2 {active}
Catalysed by: CDC25A
Activators (+): the process S phase of mitotic cell cycle
Where:
  CYCLIN A/CDK2 = complex of CYCLIN A (CCNA1), CDK2
  CYCLIN A/CDK2 {active} = complex of CYCLIN A (CCNA1), CDK2
Followed by: step 5

Reaction 5: Complex assembly
Reaction: RB/E2F-1 -> E2F-1 (E2F1) + RB (RB1) {active}
Catalysed by: CYCLIN A/CDK2 {active}
Activators (+): the process S phase of mitotic cell cycle

Reaction 6: Complex assembly
Reaction: RB/E2F-1 -> E2F-1 (E2F1) + RB (RB1) {active}
Catalysed by: Cyclin E/CDK2
Activators (+): the process G1 phase of mitotic cell cycle
Where:
  Cyclin E/CDK2 = complex of Cyclin E (CCNE1), CDK2

Reaction 7
Reaction: CDK4/cyclin D1 -> CDK4/cyclin D1 {inactive}
Catalysed by: p14arf (CDKN2A)
Activators (+): the process G1 phase of mitotic cell cycle
Where:
  CDK4/cyclin D1 = complex of CYCLIN D1 (CCND1), CDK4
  CDK4/cyclin D1 {inactive} = complex of CYCLIN D1 (CCND1), CDK4

Reaction 8
Reaction: CDK4/cyclin D1 -> CDK4/cyclin D1 {inactive}
Catalysed by: CDKN2C
Activators (+): the process G1 phase of mitotic cell cycle

Reaction 9: Complex assembly
Reaction: E2F-1/p107 -> E2F-1 (E2F1) + p107 (RBL1)
Catalysed by: CDK4/cyclin D1
Activators (+): the process G1 phase of mitotic cell cycle
Where:
  E2F-1/p107 = complex of E2F-1 (E2F1), p107 (RBL1)

Reaction 10
Reaction: Cyclin E/CDK2 -> Cyclin E/CDK2 {inactive}
Catalysed by: p21 (CDKN1A)
Activators (+): the process G1 phase of mitotic cell cycle
Where:
  Cyclin E/CDK2 {inactive} = complex of Cyclin E (CCNE1), CDK2

Reaction 11: Complex assembly
Reaction: RB/E2F-1 -> E2F-1 (E2F1) + RB (RB1) {active}
Catalysed by: CDK4/cyclin D2
Activators (+): the process G1 phase of mitotic cell cycle
Where:
  CDK4/cyclin D2 = complex of CDK4, Cyclin D2 (CCND2)

Reaction 12
Reaction: CDC2/cyclin B -> CDC2/cyclin B {active}
Catalysed by: CDC25A
Activators (+): the process G2 phase of mitotic cell cycle
Where:
  CDC2/cyclin B = complex of CDK1, Cyclin B (CCNB1)
  CDC2/cyclin B {active} = complex of CDK1, Cyclin B (CCNB1)

Reaction 13
Reaction: CYCLIN A/CDK2 -> CYCLIN A/CDK2 {inactive}
Catalysed by: p27 (CDKN1B)
Activators (+): the process S phase of mitotic cell cycle
Where:
  CYCLIN A/CDK2 {inactive} = complex of CYCLIN A (CCNA1), CDK2

Reaction 14
Reaction: Cyclin E/CDK2 -> Cyclin E/CDK2 {inactive}
Catalysed by: p27 (CDKN1B)
Activators (+): the process G1 phase of mitotic cell cycle

Reaction 15
Reaction: CDK6/cyclin D3 -> CDK6/cyclin D3 {inactive}
Catalysed by: p14arf (CDKN2A)
Activators (+): the process G1 phase of mitotic cell cycle
Where:
  CDK6/cyclin D3 = complex of Cyclin D3 (CCND3), CDK6
  CDK6/cyclin D3 {inactive} = complex of Cyclin D3 (CCND3), CDK6

Reaction 16
Reaction: CYCLIN A/CDK2 -> CYCLIN A/CDK2 {inactive}
Catalysed by: CDK7/cyclin H
Activators (+): the process S phase of mitotic cell cycle
Where:
  CDK7/cyclin H = complex of Cyclin H (CCNH), CDK7

Reaction 17
Reaction: CDK4/cyclin D1 -> CDK4/cyclin D1 {inactive}
Catalysed by: p21 (CDKN1A)
Activators (+): the process G1 phase of mitotic cell cycle

Reaction 18
Reaction: CDK4/cyclin D2 -> CDK4/cyclin D2 {inactive}
Catalysed by: p14arf (CDKN2A)
Activators (+): the process G1 phase of mitotic cell cycle
Where:
  CDK4/cyclin D2 {inactive} = complex of CDK4, Cyclin D2 (CCND2)

Reaction 19: Complex assembly
Reaction: E2F-1 (E2F1) + DP-1 (TFDP1) -> E2F-1/DP-1 [nucleus]
Where:
  E2F-1/DP-1 = complex of E2F-1 (E2F1), DP-1 (TFDP1)

Reaction 20
Reaction: CDK4/cyclin D1 -> CDK4/cyclin D1 {inactive}
Catalysed by: CDKN2B
Activators (+): the process G1 phase of mitotic cell cycle

Reaction 21: Complex assembly
Reaction: RB/E2F-1 -> E2F-1 (E2F1) + RB (RB1) {active}
Catalysed by: CDK6/cyclin D3
Activators (+): the process G1 phase of mitotic cell cycle

Reaction 22
Reaction: CDK4/cyclin D1 -> CDK4/cyclin D1 {inactive}
Catalysed by: p19 (CDKN2D)
Activators (+): the process G1 phase of mitotic cell cycle

Reaction 23
Reaction: CYCLIN A/CDK2 -> CYCLIN A/CDK2 {inactive}
Catalysed by: p21 (CDKN1A)
Activators (+): the process S phase of mitotic cell cycle

Reaction 24
Reaction: CDK4/cyclin D2 -> CDK4/cyclin D2 {inactive}
Catalysed by: p21 (CDKN1A)
Activators (+): the process G1 phase of mitotic cell cycle

Members (23): CCNA1, CCNB1, CCND1, CCND2, CCND3, CCNE1, CCNH, CDC25A, CDK1, CDK2, CDK4, CDK6, CDK7, CDKN1A, CDKN1B, CDKN2A, CDKN2B, CDKN2C, CDKN2D, E2F1, RB1, RBL1, TFDP1